Myoglobin
KEGG compound C05782

Reactions
* Myoglobin <=> Globin + Heme (R04977)

Pathways
* Porphyrin metabolism (map00860)

Cross-references
* PubChem: 8077
* ChEBI: 7044
* NIKKAJI: J300.906H
